favipiravir
Mus musculus, Comparative Toxicogenomics Database, MeSH C462182

Effects on cell and tissue processes:
- favipiravir results in decreased viral process (PMID 30365543)
- favipiravir results in decreased viral RNA genome replication (PMID 27303697)
